EC 1.14.13.210: 4-methyl-5-nitrocatechol 5-monooxygenase

Other names: 4-methyl-5-nitrocatechol oxygenase; MNC monooxygenase
Class: Oxidoreductases (EC 1.-.-.-) > Acting on paired donors, with incorporation or reduction of molecular oxygen. The oxygen incorporated need not be derived from O2 (EC 1.14.-.-) > With NADH or NADPH as one donor, and incorporation of one atom of oxygen (EC 1.14.13.-)
Reaction catalysed:
- 4-methyl-5-nitrocatechol + NADPH + O2 = 2-hydroxy-5-methylquinone + nitrite + NADP(+) + H2O + H(+)
- 4-methyl-5-nitrocatechol + NADH + O2 = 2-hydroxy-5-methylquinone + nitrite + NAD(+) + H2O + H(+)
Rhea reactions: 4-methyl-5-nitrocatechol + NADPH + O2 = 2-hydroxy-5-methylquinone + nitrite + NADP(+) + H2O + H(+) (RHEA:48012); 4-methyl-5-nitrocatechol + NADH + O2 = 2-hydroxy-5-methylquinone + nitrite + NAD(+) + H2O + H(+) (RHEA:48016)
Comments:
- The enzyme, isolated from the bacterium Burkholderia sp. DNT, can use both NADH and NADPH, but prefers NADPH.
- It has a narrow substrate range, but can also act on 4-nitrocatechol.
Cofactors recorded on its proteins: FAD (1)

Swiss-Prot proteins (1 in 1 organisms):
- Burkholderia sp: dntB (Q2PWU9)
